Protein: Map2 (microtubule-associated protein 2)
Species: Rattus norvegicus
Database: PhosphoSitePlus regulatory sites
Protein type: Cytoskeletal; Motility/polarity/chemotaxis
UniProt: P15146-3

Modified sites with a known effect (27):
- K107 acetylation: AEAVAVLkGEQEKEA | process: cytoskeletal reorganization | PMID 28002468
- T220 phosphorylation: ISSARRTtRSEPIRR | function: protein degradation; molecular association, regulation | protein binding: TUBA1A (disrupted); TUBB (disrupted) | PMID 12369833
- K230 acetylation: EPIRRAGkSGTSTPT | process: cytoskeletal reorganization | PMID 28002468
- T259 phosphorylation: YSSRTPGtPGTPSYP | process: cytoskeletal reorganization | note: caused decrease in microtubule bundles | PMID 10826493
- T262 phosphorylation: RTPGTPGtPSYPRTP | process: cytoskeletal reorganization | note: caused decrease in microtubule bundles | PMID 10826493
- K273 acetylation: PRTPGTPkSGILVPS | process: cytoskeletal reorganization | PMID 28002468
- K282 acetylation: GILVPSEkKVAIIRT | process: cytoskeletal reorganization | PMID 28002468
- K283 acetylation: ILVPSEKkVAIIRTP | process: cytoskeletal reorganization | PMID 28002468
- K292 acetylation: AIIRTPPkSPATPKQ | process: cytoskeletal reorganization | PMID 28002468
- K298 acetylation: PKSPATPkQLRLINQ | process: cytoskeletal reorganization | PMID 28002468
- K311 acetylation: NQPLPDLkNVKSKIG | domain Tubulin-binding | process: cytoskeletal reorganization | PMID 28002468
- K314 acetylation: LPDLKNVkSKIGSTD | domain Tubulin-binding | process: cytoskeletal reorganization | PMID 28002468
- K316 acetylation: DLKNVKSkIGSTDNI | domain Tubulin-binding | process: cytoskeletal reorganization | PMID 28002468
- K324 acetylation: IGSTDNIkYQPKGGQ | domain Tubulin-binding | process: cytoskeletal reorganization | PMID 28002468
- K328 acetylation: DNIKYQPkGGQVQIV | domain Tubulin-binding | process: cytoskeletal reorganization | PMID 28002468
- K337 acetylation: GQVQIVTkKIDLSHV | domain Tubulin-binding | process: cytoskeletal reorganization | PMID 28002468
- K338 acetylation: QVQIVTKkIDLSHVT | domain Tubulin-binding | process: cytoskeletal reorganization | PMID 28002468
- K347 acetylation: DLSHVTSkCGSLKNI | domain Tubulin-binding | process: cytoskeletal reorganization | PMID 28002468
- K352 acetylation: TSKCGSLkNIRHRPG | domain Tubulin-binding | process: cytoskeletal reorganization | PMID 28002468
- K364 acetylation: RPGGGRVkIESVKLD | domain Tubulin-binding | process: cytoskeletal reorganization | PMID 28002468
- K369 acetylation: RVKIESVkLDFKEKA | domain Tubulin-binding | process: cytoskeletal reorganization | PMID 28002468
- K379 acetylation: FKEKAQAkVGSLDNA | domain Tubulin-binding | process: cytoskeletal reorganization | PMID 28002468
- K396 acetylation: VPGGGNVkIDSQKLN | process: cytoskeletal reorganization | PMID 28002468
- K401 acetylation: NVKIDSQkLNFREHA | process: cytoskeletal reorganization | PMID 28002468
- T1619 phosphorylation: PPSYSSRtPGTPGTP | function: molecular association, regulation | process: cytoskeletal reorganization | note: fractionated  with microtubules, protrusion growth, regulates basal dendrite architecture in vivo | PMID 25309320
- T1622 phosphorylation: YSSRTPGtPGTPSYP | function: molecular association, regulation | process: cytoskeletal reorganization | note: fractionated  with microtubules, protrusion growth, regulates basal dendrite architecture in vivo | PMID 25309320
- T1625 phosphorylation: RTPGTPGtPSYPRTP | function: molecular association, regulation | process: cytoskeletal reorganization | note: fractionated  with microtubules, protrusion growth, regulates basal dendrite architecture in vivo | PMID 25309320
